Digalactosyldiacylglycerol (1-(9Z)-octadecenoyl,2-(7Z,10Z,13Z)-hexadecatrienoyl, 18:1(9Z)/16:3(7Z,10Z,13Z)) (cpd30239) in ModelSEED biochemistry

Formed in:
- 4 NADPH + O2 + Oxidizedferredoxin + Digalactosyldiacylglycerol (1-(9Z)-octadecenoyl,2-(7Z,10Z)-hexadecadienoyl, 18:1(9Z)/16:2(7Z,10Z)) <=> 2 H2O + 4 NADP + Reducedferredoxin + Digalactosyldiacylglycerol (1-(9Z)-octadecenoyl,2-(7Z,10Z,13Z)-hexadecatrienoyl, 18:1(9Z)/16:3(7Z,10Z,13Z)) (rxn34916)
Consumed in:
- H2O + Digalactosyldiacylglycerol (1-(9Z)-octadecenoyl,2-(7Z,10Z,13Z)-hexadecatrienoyl, 18:1(9Z)/16:3(7Z,10Z,13Z)) <=> Galactose + Monogalactosyldiacylglycerol (1-(9Z)-octadecenoyl,2-(7Z,10Z,13Z)-hexadecatrienoyl, 18:1(9Z)/16:3(7Z,10Z,13Z)) (rxn34902)
- 4 NADPH + O2 + Oxidizedferredoxin + Digalactosyldiacylglycerol (1-(9Z)-octadecenoyl,2-(7Z,10Z,13Z)-hexadecatrienoyl, 18:1(9Z)/16:3(7Z,10Z,13Z)) <=> 2 H2O + 4 NADP + Reducedferredoxin + Digalactosyldiacylglycerol (1-(9Z,12Z)-octadecadienoyl,2-(7Z,10Z,13Z)-hexadecatrienoyl, 18:2(9Z,12Z)/16:3(7Z,10Z,13Z)) (rxn34931)